Pathway: phosphatidylcholine biosynthesis
Organism: Talaromyces marneffei (strain ATCC 18224 / CBS 334.59 / QM 7333) (Penicillium marneffei)

Class: Phospholipid metabolism

Member: Phosphatidylethanolamine N-methyltransferase, gene cho2, UniProt B6QG32, EC 2.1.1.17
  a 1,2-diacyl-sn-glycero-3-phosphoethanolamine + S-adenosyl-L-methionine = a 1,2-diacyl-sn-glycero-3-phospho-N-methylethanolamine + S-adenosyl-L-homocysteine + H(+) [RHEA:11164]
  Location: Endoplasmic reticulum membrane; Multi-pass membrane protein
  Evidence for the pathway: by sequence model
